Organism: Homo sapiens

Receptors in cell-cell communication lists:
PTGDR (Prostaglandin D2 receptor): listed by MetaLinksDB; metabolite binding; score 800

Ligand: Octadecanol